Organism: Escherichia coli K-12 MG1655
EC: 2.4.99.24
General function: Involved in transferase activity, transferring glycosyl groups
Specific function: Specific function unknown

Reactions:
heptosyl-Kdo2-lipid A + ADP-L-glycero-beta-D-manno-heptose + Heptosyl-KDO2-lipid A => Adenosine diphosphate + Hydrogen ion + (heptosyl)2-Kdo2-lipid A + ADP
ADP-L-Glycero-D-manno-heptose + heptosyl-kdo2-lipidA => ADP + Hydrogen ion + heptosyl-heptosyl-kdo2-lipidA

Pathways:
Lipopolysaccharide biosynthesis (ec00540); Lipopolysaccharide biosynthesis (PW000831); lipopolysaccharide biosynthesis II (PW001905); lipopolysaccharide biosynthesis III (PW002059)

Metabolites:
(heptosyl)2-Kdo2-lipid A; ADP; ADP-L-glycero-beta-D-manno-heptose; ADP-L-Glycero-D-manno-heptose; Heptosyl-KDO2-lipid A; Heptosyl2-KDO2-lipid A; Hydrogen ion

Gene Ontology:
Function: catalytic activity; transferase activity; transferase activity, transferring glycosyl groups
Process: lipid biosynthetic process; lipid metabolic process; lipopolysaccharide biosynthetic process; metabolic process; primary metabolic process

References:
PMID 9278503, PMID 8478319, PMID 16738553, PMID 2198271, PMID 8041620

Protein: ADP-heptose--LPS heptosyltransferase 2 (rfaF, b3620, UniProt P37692); also called ADP-heptose--LPS heptosyltransferase II